2,3-Dihydroxynaphthalene <=> Salicylate
KEGG reaction R07695

[Equation]
2,3-Dihydroxynaphthalene <=> Salicylate

[Compounds]
- Salicylate (C00805, C7H6O3)
- 2,3-Dihydroxynaphthalene (C16213, C10H8O2)

[Pathways]
- Polycyclic aromatic hydrocarbon degradation (map00624)
- Metabolic pathways (map01100)
- Microbial metabolism in diverse environments (map01120)

[Comment]
- unclear reaction
